Thiamine metabolism in Synechocystis sp. PCC 6803
Subsystem of iJN678, a genome-scale metabolic model of Synechocystis sp. PCC 6803. It holds 6 reactions and 5 genes.

1. 4 amino 5 hydroxymethyl 2 methylpyrimidine synthetase (AHMMPS)
   5-amino-1-(5-phospho-D-ribosyl)imidazole + 2 H+ → 4-Amino-5-hydroxymethyl-2-methylpyrimidine + Glycolaldehyde + Phosphate  (cytosol)
   Genes: thiC

2. Thiamine kinase (TMK), EC 2.7.1.89
   ATP + Thiamin → ADP + H+ + Thiamin monophosphate  (cytosol)

3. Thiamine-phosphate kinase (TMPK), EC 2.7.4.16
   ATP + Thiamin monophosphate ⇌ ADP + Thiamine diphosphate  (cytosol)
   Genes: slr1787

4. Thiazole phosphate synthesis (THZPSN)
   ATP + L-Cysteine + 1-deoxy-D-xylulose 5-phosphate + L-Tyrosine → 4-Hydroxy-benzyl alcohol + 4-Methyl-5-(2-phosphoethyl)-thiazole + L-Alanine + AMP + CO2 + H2O + H+ + Diphosphate  (cytosol)
   Genes: thiG or ycf40

5. Thiamine-phosphate diphosphorylase (TMPPP), EC 2.5.1.3
   2-Methyl-4-amino-5-hydroxymethylpyrimidine diphosphate + 4-Methyl-5-(2-phosphoethyl)-thiazole + H+ → Diphosphate + Thiamin monophosphate  (cytosol)
   Genes: thiE

6. Thiazole synthesis from xylulose (THZSN_1)
   L-Cysteine + 1-deoxy-D-xylulose + Oxidized ferredoxin + L-Tyrosine → 4-Hydroxy-benzyl alcohol + 4-Methyl-5-(2-hydroxyethyl)-thiazole + CO2 + Reduced ferredoxin + H2O + H+ + Ammonium + Pyruvate  (cytosol)
   Genes: thiG or ycf40